Curated chemical-gene interactions, Comparative Toxicogenomics Database
Organism: Rattus norvegicus

The compound binds to protein:
- Ahr (PMID 3024361)

Compound: 1,12-benzoperylene (MeSH C006718)
